Text mining of the figure suggests these Homo sapiens genes: MTOR, EIF2A, RRN3, POLI

Caption: Model of PERK pathway controlling rRNA transcription and translation in comparison to mTOR. (A) PERK pathway. Unfolded proteins in the ER lumen activate the PERK kinase. PERK phosphorylates eIF2α leading to inhibition of translation initiation and inhibition RRN3/TIF-IA activity, resulting in dissociation of RRN3/TIF-IA and Pol I from the preinitiation complex. Dashed lines indicate that direct interaction of components has not been demonstrated. (B) mTOR pathway. Under favorable conditions, signaling from growth factors and nutrients activates mTOR leading to phosphorylation of 4E-BP and S6K. Inhibition of 4E-BP and activation of S6K by mTOR phosphorylation cooperate to increase the efficiency of translation initiation. While the entire pathway has yet to be elucidated, mTOR and S6K activity lead to phosphorylation of rRNA transcription factors increasing transcription of rRNA.
Paper: Phosphorylation of Eukaryotic Translation Initiation Factor 2α Coordinates rRNA Transcription and Translation Inhibition during Endoplasmic Reticulum Stress . Jenny B. DuRose, et al. Mol Cell Biol. 2009 Aug;29(15):4295-4307. PMC2715810, F7
Pathway figure: Model of PERK pathway controlling rRNA transcription and translation in comparison to mTOR
